MNXR131382: reaction in the MetaNetX namespace

Reaction: (R)-lipoate + 6-Aminoquinoline + H(+) = Lipoyl-6-aminoquinoline + H2O
Mass and charge balanced.
Compounds:
- (R)-lipoate (MNXM1371179; chebi:83088), C8H13O2S2, charge -1, SMILES O=C([O-])CCCC[C@@H]1CCSS1
- 6-Aminoquinoline (MNXM164369; sabiorkM:27803), C9H8N2, charge 0, SMILES NC1=CC=C2N=CC=CC2=C1
- H(+) (MNXM1; mnx:PROTON), H, charge 1, SMILES [H+]
- Lipoyl-6-aminoquinoline (MNXM168230; sabiorkM:27805), C17H20N2OS2, charge 0, SMILES O=C(CCCC[C@@H]1CCSS1)NC1=CC=C2N=CC=CC2=C1
- H2O (WATER; mnx:WATER), H2O, charge 0, SMILES [H]O[H]

The same reaction in each source database:
- SABIO-RK 12509: H2O + Lipoyl-6-aminoquinoline = Lipoate + 6-Aminoquinoline
